MNXR157604: Galactolipid galactosyltransferase(20:5(5Z,8Z,11Z,14Z,17Z)/16:1(9Z))

Reaction: Digalactosyl-diacylglycerol(20:5(5Z,8Z,11Z,14Z,17Z)/16:1(9Z)) + 1,2-Diacyl-sn-glycerol (1-(9Z)-octadecenoyl,2-(9Z)-hexadecenoyl, 18:1(9Z)/16:1(9Z)) = 1,2-Diacyl-3-O-galactosyl-sn-glycerol(20:5(5Z,8Z,11Z,14Z,17Z)/16:1(9Z)) + Monogalactosyldiacylglycerol (1-(9Z)-octadecenoyl,2-(9Z)-hexadecenoyl, 18:1(9Z)/16:1(9Z))
Not balanced or not checked.

The same reaction in each source database:
- BiGG GGGT_EPA_HDE_5_c (Galactolipid galactosyltransferase(20:5(5Z,8Z,11Z,14Z,17Z)/16:1(9Z))): 1,2-Diacyl-sn-glycerol (1-(9Z)-octadecenoyl,2-(9Z)-hexadecenoyl, 18:1(9Z)/16:1(9Z)) + Digalactosyl-diacylglycerol(20:5(5Z,8Z,11Z,14Z,17Z)/16:1(9Z)) = Monogalactosyldiacylglycerol (1-(9Z)-octadecenoyl,2-(9Z)-hexadecenoyl, 18:1(9Z)/16:1(9Z)) + 1,2-Diacyl-3-O-galactosyl-sn-glycerol(20:5(5Z,8Z,11Z,14Z,17Z)/16:1(9Z))
- BiGG GGGT_EPA_HDE_6_h (Galactolipid galactosyltransferase(20:5(5Z,8Z,11Z,14Z,17Z)/16:1(9Z))): 1,2-Diacyl-sn-glycerol (1-(9Z)-octadecenoyl,2-(9Z)-hexadecenoyl, 18:1(9Z)/16:1(9Z)) + Digalactosyl-diacylglycerol(20:5(5Z,8Z,11Z,14Z,17Z)/16:1(9Z)) = Monogalactosyldiacylglycerol (1-(9Z)-octadecenoyl,2-(9Z)-hexadecenoyl, 18:1(9Z)/16:1(9Z)) + 1,2-Diacyl-3-O-galactosyl-sn-glycerol(20:5(5Z,8Z,11Z,14Z,17Z)/16:1(9Z))
